Ortholog: death-associated protein 1
KEGG ortholog K27570
Symbol: DAP

## Genes in model organisms
- Homo sapiens (human): DAP
- Mus musculus (house mouse): Dap
- Drosophila melanogaster (fruit fly): CG12384
- Rattus norvegicus (rat): Dap
